Curated chemical-gene interactions, Comparative Toxicogenomics Database
Organism: Homo sapiens

The compound results in increased expression of mRNA:
- AHRR, CYP1A1 (PMID 25654323)

The compound results in increased activity of protein:
- AHR (PMID 25654323)

The compound results in increased expression of protein:
- CYP1A1 (PMID 25654323)

Effects on cell and tissue processes:
- the compound affects regulation of blood pressure, in Cardiovascular System (PMID 17624515)

Compound: 1,2,3,4,6,7,8-heptachlorodibenzodioxin (MeSH C046839)
